Pathway figure: Fatty Acids Inhibit LAMP2-Mediated Autophagy Flux via Activating ER Stress Pathway in Alcohol-Related Liver Disease
Paper: Fatty Acids Inhibit LAMP2-Mediated Autophagy Flux via Activating ER Stress Pathway in Alcohol-Related Liver Disease. Wei Guo, et al. Cell Mol Gastroenterol Hepatol. 2021;12(5):1599-1615. PMC8536789, GA1
Candidate Homo sapiens genes, from OCR of the figure and alias matching: DGAT1, TBX1, LAMP2, ATF4

Caption: Figure
